Organism: Shewanella frigidimarina (strain NCIMB 400)

Sub-pathway: pyridoxal 5'-phosphate from pyridoxamine 5'-phosphate
Step 1 of 1: Pyridoxine/pyridoxamine 5'-phosphate oxidase, gene pdxH (Sfri_1702), UniProt Q083L3, EC 1.4.3.5
  pyridoxamine 5'-phosphate + O2 + H2O = pyridoxal 5'-phosphate + H2O2 + NH4(+) [RHEA:15817]
  pyridoxine 5'-phosphate + O2 = pyridoxal 5'-phosphate + H2O2 [RHEA:15149]
  Cofactors: FMN
  Function: Catalyzes the oxidation of either pyridoxine 5'-phosphate (PNP) or pyridoxamine 5'-phosphate (PMP) into pyridoxal 5'-phosphate (PLP).
  Evidence for the pathway: by sequence model

Sub-pathway: pyridoxal 5'-phosphate from pyridoxine 5'-phosphate
Step 1 of 1: Pyridoxine/pyridoxamine 5'-phosphate oxidase, gene pdxH (Sfri_1702), UniProt Q083L3, EC 1.4.3.5
  pyridoxamine 5'-phosphate + O2 + H2O = pyridoxal 5'-phosphate + H2O2 + NH4(+) [RHEA:15817]
  pyridoxine 5'-phosphate + O2 = pyridoxal 5'-phosphate + H2O2 [RHEA:15149]
  Cofactors: FMN
  Evidence for the pathway: by sequence model

Pathway: pyridoxal 5'-phosphate salvage (cofactor metabolism) in Shewanella frigidimarina (strain NCIMB 400).
